Ortholog: transglutaminase 2
KEGG ortholog K05625
Symbol: TGM2
EC: 2.3.2.13

Pathways
* Huntington disease (map05016)

Functional classification
* Enzymes > 2. Transferases > 2.3  Acyltransferases > 2.3.2  Aminoacyltransferases > 2.3.2.13  protein-glutamine gamma-glutamyltransferase

Genes in model organisms
* Homo sapiens (human): TGM2
* Mus musculus (house mouse): Tgm2
* Rattus norvegicus (rat): Tgm2
* Danio rerio (zebrafish): tgm2b, tgm2a, tgm2l

Cross-references
* GO: 0003810

References
* Gentile V et al. Isolation and characterization of cDNA clones to mouse macrophage and human endothelial cell tissue transglutaminases. J Biol Chem 266:478-83 (1991) PMID:1670766
* Leicht DT et al. TGM2: a cell surface marker in esophageal adenocarcinomas. J Thorac Oncol 9:872-81 (2014) doi:10.1097/JTO.0000000000000229
